Text mining of the figure suggests these Homo sapiens genes: TLR4, MAL, MYD88, IRAK1, TRAF6, TRAF3, IRF5, TAB1, TAB2, TAB3, TBK1, IRF3

Caption: LPS receptor signaling pathways. Activation of the LPS receptor complex induces TLR4 dimerization/oligomerization with rapid activation of the MyD88-depedent signaling pathways as described in the text. Activated TLR4 is then endocytosed and the TRIF-dependent signaling pathway is induced.
Paper: The Immunobiology of TLR4 Agonists: From Endotoxin Tolerance to Immunoadjuvants. Julia K. Bohannon, et al. Shock. ;40(6):451-462. PMC3919163, F2
Pathway figure: LPS receptor signaling pathways
